# CD151
Organism: Homo sapiens
Protein name: CD151 antigen

Ligands in cell-cell communication lists:
- MMP7 (Matrilysin): listed by Baccin 2019 (via LIANA), CellTalkDB, Cellinker (via LIANA), ConnectomeDB2025, LIANA consensus, LRdb, NicheNet v2, OmniPath ligrecextra, Ramilowski 2015, connectomeDB2020, iTALK; secreted ligand; literature supported; PMID 16200075
- LAMC2 (Laminin subunit gamma-2): listed by CellTalkDB, EMBRACE (via LIANA), LIANA consensus, LRdb, NicheNet v1, NicheNet v2, OmniPath ligrecextra, Ramilowski 2015, iTALK; putative; predicted; PMID 32196115
- LAMB3 (Laminin subunit beta-3): listed by CellTalkDB, EMBRACE (via LIANA), LIANA consensus, LRdb, NicheNet v2, OmniPath ligrecextra, Ramilowski 2015, iTALK; putative; PMID 32196115
- DUSP18 (Dual specificity protein phosphatase 18): listed by HPMR (via LIANA), LRdb, NicheNet v1, NicheNet v2, OmniPath ligrecextra, iTALK; stimulation; PMID 15677332, 10842354
- ITGB1 (Integrin beta-1): listed by Cellinker (via LIANA), NicheNet v1; predicted
- LAMA5 (Laminin subunit alpha-5): listed by HPMR (via LIANA), NicheNet v2
- LAMB1 (Laminin subunit beta-1): listed by HPMR (via LIANA), NicheNet v2
- ITGA3 (Integrin alpha-3): listed by Cellinker (via LIANA)
- ITGA6 (Integrin alpha-6): listed by Cellinker (via LIANA)
- ITGA7 (Integrin alpha-7): listed by Cellinker (via LIANA)
- ITGB4 (Integrin beta-4): listed by Cellinker (via LIANA)
- MET (Hepatocyte growth factor receptor): listed by Cellinker (via LIANA)